SGK1 (serum/glucocorticoid regulated kinase 1)
Homo sapiens, PhosphoSitePlus kinase-substrate dataset

Notation: residue and position, then seven residues on each side, with modifiable residues in lower case

Substrates (30):
- GSK3B (glycogen synthase kinase 3 beta): Y216 RGEPNVsyICsRyyR in Pkinase (in vivo and in vitro); S9 SGRPRttsFAEsCkP (in vitro)
- RICTOR (RPTOR independent companion of MTOR complex 2): T1135 NRRIRtLtEPsVDFN in RICTOR_phospho (in vivo)
- SLC2A4 (solute carrier family 2 member 4): S274 LERERPLsLLQLLGs in Sugar_tr (in vivo)
- IKBKB (inhibitor of nuclear factor kappa B kinase subunit beta): S181 DQGsLCtsFVGTLQy in Pkinase (in vitro)
- FOXO3 (forkhead box O3): S315 DFRsRTNsNAstVsG (in vivo)
- KMT2D (lysine methyltransferase 2D): S1331 RGRARLKsTASSIET (in vivo and in vitro)
- NEDD4L (NEDD4 like E3 ubiquitin protein ligase): S342 ssRLRsCsVtDAVAE (in vivo and in vitro); S448 IRRPRsLssPtVtLS (in vivo and in vitro); T367 AGRARsstVtGGEEP (in vivo); S342 ssRLRsCsVtDAVAE (in vivo, mouse kinase); S448 IRRPRsLssPtVtLS (in vivo, mouse kinase); T367 AGRARsstVtGGEEP (in vivo, mouse kinase)
- MAPK1 (mitogen-activated protein kinase 1): S29 GPRyTNLsYIGEGAy in Pkinase (in vitro)
- NDRG1 (N-myc downstream regulated 1): T366 GtRsRsHtsEGAHLD (in vivo and in vitro); T346 GtRsRsHtsEGtRsR (in vivo and in vitro); T356 GtRsRsHtsEGtRsR (in vivo and in vitro); S330 LMRsRtAsGssVtsL (in vivo and in vitro); T328 TRLMRsRtAsGssVt (in vitro)
- SGK1 (serum/glucocorticoid regulated kinase 1): S422 AEAFLGFsYAPPTDS in Pkinase_C (in vivo and in vitro)
- TRPV4 (transient receptor potential cation channel subfamily V member 4): S824 LRRDRWssVVPRVVE (in vivo, mouse kinase)
- MDM2 (MDM2 proto-oncogene): S166 SsRRRAIsEtEENsD (in vitro)
- TSC2 (TSC complex subunit 2): S981 AFRCRSIsVSEHVVR (in vivo and in vitro); S1130 GARDRVRsMsGGHGL (in vivo and in vitro); T1462 GLrPrGytISDsAPs (in vivo and in vitro); S939 sFRARstsLNERPKs (in vivo and in vitro); S1798 GQRKRLIssVEDFTE (in vivo and in vitro); S1132 RDRVRsMsGGHGLRV (in vivo and in vitro)
- CREB1 (cAMP responsive element binding protein 1): S119 EILsRRPsyRkILND in pKID (in vitro); S119 EILsRRPsyRkILND in pKID (in vivo, mouse kinase)
- ZBTB33 (zinc finger and BTB domain containing 33): T606 yLSDRSStIPAMkDD (in vivo)
- WNK1 (WNK lysine deficient protein kinase 1): T60 EYRRRRHtMDKDSrG (in vitro)
- NDRG2 (NDRG family member 2): T330 tRLsRsRtAsLtsAA (in vivo and in vitro); S346 VDGNRsRsRtLsQss (in vivo); T348 GNRsRsRtLsQssEs (in vivo and in vitro); S332 LsRsRtAsLtsAAsV (in vivo and in vitro)
- PIKFYVE (phosphoinositide kinase, FYVE-type zinc finger containing): S318 LsLDRsGsPMVPSyE (in vivo)
- NCSTN (nicastrin): S437 FLRArNIsGVVLADH in Nicastrin (in vivo)
- CDKN1B (cyclin dependent kinase inhibitor 1B): T157 GIRkrPAtDDSSTQN (in vivo and in vitro); T198 PGLRRRQt_______ (in vitro)
- MAPT (microtubule associated protein tau): S214 GsRsRtPsLPtPPtR (in vivo and in vitro)
- CARHSP1 (calcium regulated heat stable protein 1): S52 tRRtrtFsAtVRAsQ (in vitro)
- NFKBIA (NFKB inhibitor alpha): S32 LLDDRHDsGLDsMkD (in vitro)
- HTT (huntingtin): S419 GGRsRsGsIVELIAG (in vivo and in vitro)
- WNK4 (WNK lysine deficient protein kinase 4): S1190 SSRQRRLsKGSFPTS (in vivo and in vitro); S1201 FPTSRRNsLQRSEPP (in vivo and in vitro); S1217 PGIMRRNsLSGSStG (in vivo and in vitro)
- TBC1D4 (TBC1 domain family member 4): S318 EFRsRCssVtGVQRR in PID (in vitro); S570 AKRsLtssLENIFsr (in vitro); S751 EGRKRtsstCsNEsL (in vitro); S341 QPRRRHAsAPsHVQP in PID (in vitro); T642 QFRRRAHtFsHPPss (in vitro); T568 NKAKRsLtssLENIF (in vitro); S588 RMRGRLGsVDsFERs (in vitro); S666 GRAQGVRsPLLRQSS (in vitro)
- MAP2K4 (mitogen-activated protein kinase kinase 4): S80 IERLRtHsIESSGkL (in vitro)
- FBXW7 (F-box and WD repeat domain containing 7): S227 QQRRRITsVQPPTGL (in vivo and in vitro)
- MKNK1 (MAPK interacting serine/threonine kinase 1): S353 QVLQRNSsTMDLTLF (in vitro)
- APBB1 (amyloid beta precursor protein binding family B member 1): S610 ECRVRFLsFLAVGRD in PID (in vitro)
